Type: synthetic organic

Targets:
- carbonic anhydrase 1 [CA1] (inhibitor, inhibition; pKi 7.8; human; PMID 15686894)
- carbonic anhydrase 12 [CA12] (inhibitor, inhibition; pKi 8.5; human; PMID 15686894)

Ligand: benzolamide